Glucose
Bos taurus, Comparative Toxicogenomics Database, MeSH D005947

Glucose results in increased expression of protein:
- CDKN2A, GLB1 (PMID 29673160)
- ARG1 (PMID 29059224)
- INS (PMID 23245955)
- NCF1 (PMID 22284404)

Glucose results in decreased phosphorylation of protein:
- MAPK1, MAPK3 (PMID 29059224)
- NOS3 (PMID 11696579)
- SP1 (PMID 11050244)

Glucose results in increased activity of protein:
- CASP3 (PMID 29059224)
- PARP1 (PMID 14523042)

Glucose results in decreased expression of mRNA:
- CYP2C19, CYP3A4 (PMID 23245955)

Glucose results in decreased activity of protein:
- GAPDH (PMID 11050244)
- NOS3 (PMID 11696579)

Glucose results in increased O-linked glycosylation of protein:
- NOS3 (PMID 11696579)
- SP1 (PMID 11050244)

Glucose results in increased glycation of protein:
- ALB (PMID 25421967)

Glucose results in decreased expression of protein:
- SIRT1 (PMID 22284404)

Glucose results in increased expression of:
- SOD2 (PMID 11050244)

Interactions in context:
- NTN1 protein inhibits the reaction [Glucose results in increased activity of CASP3 protein] (PMID 29059224)
- 2-amino-6-boronohexanoic acid inhibits the reaction [Glucose results in increased expression of CDKN2A protein] (PMID 29673160)
- Carbonyl Cyanide m-Chlorophenyl Hydrazone inhibits the reaction [[Glucose results in increased chemical synthesis of Superoxides] which results in decreased activity of GAPDH protein] (PMID 11050244)
- Glucose results in decreased activity of and results in increased ADP-ribosylation of GAPDH protein (PMID 14523042)
- [Glucose results in increased chemical synthesis of Superoxides] which results in decreased activity of GAPDH protein (PMID 11050244)
- INO 1001 inhibits the reaction [Glucose results in decreased activity of and results in increased ADP-ribosylation of GAPDH protein] (PMID 14523042)
- manganese(III)-tetrakis(4-benzoic acid)porphyrin inhibits the reaction [[Glucose results in increased chemical synthesis of Superoxides] which results in decreased activity of GAPDH protein] (PMID 11050244)
- N-(oxo-5,6-dihydrophenanthridin-2-yl)-N,N-dimethylacetamide hydrochloride inhibits the reaction [Glucose results in decreased activity of and results in increased ADP-ribosylation of GAPDH protein] (PMID 14523042)
- Thenoyltrifluoroacetone inhibits the reaction [[Glucose results in increased chemical synthesis of Superoxides] which results in decreased activity of GAPDH protein] (PMID 11050244)
- GFPT1 protein affects the reaction [Glucose results in decreased activity of NOS3 protein] (PMID 11696579)
- GFPT1 protein affects the reaction [Glucose results in decreased phosphorylation of NOS3 protein] (PMID 11696579)
- GFPT1 protein affects the reaction [Glucose results in increased O-linked glycosylation of NOS3 protein] (PMID 11696579)
- GFPT1 protein affects the susceptibility to Glucose (PMID 11696579)
- 2-amino-6-boronohexanoic acid inhibits the reaction [Glucose results in increased expression of GLB1 protein] (PMID 29673160)
- GUSB protein results in increased hydrolysis of Glucose (PMID 14701853)
- [Acrolein binds to INS protein] which results in decreased uptake of Glucose (PMID 17803267)
- Cytochalasin D inhibits the reaction [INS protein results in increased uptake of Glucose] (PMID 11340092)
- INS protein promotes the reaction [zinc chloride results in increased uptake of Glucose] (PMID 11340092)
- INS protein results in increased import of Glucose (PMID 28163246)
- INS protein results in increased uptake of Glucose (PMID 11340092, 12883084, 26548598)
- Mercuric Chloride inhibits the reaction [INS protein results in increased uptake of Glucose] (PMID 12883084)
- Wortmannin inhibits the reaction [INS protein results in increased uptake of Glucose] (PMID 11340092)
- zinc chloride promotes the reaction [INS protein results in increased uptake of Glucose] (PMID 11340092)
- NTN1 protein inhibits the reaction [Glucose results in decreased phosphorylation of MAPK1 protein] (PMID 29059224)
- NTN1 protein inhibits the reaction [Glucose results in decreased phosphorylation of MAPK3 protein] (PMID 29059224)
- acetovanillone inhibits the reaction [Glucose results in increased expression of NCF1 protein] (PMID 22284404)
- Resveratrol inhibits the reaction [Glucose results in increased expression of NCF1 protein] (PMID 22284404)
- sirtinol promotes the reaction [Glucose results in increased expression of NCF1 protein] (PMID 22284404)
- NTN1 protein inhibits the reaction [Glucose results in decreased phosphorylation of NOS3 protein] (PMID 29059224)
- [SOD2 protein results in decreased chemical synthesis of Superoxides] inhibits the reaction [Glucose results in decreased activity of NOS3 protein] (PMID 11696579)
- [SOD2 protein results in decreased chemical synthesis of Superoxides] inhibits the reaction [Glucose results in decreased phosphorylation of NOS3 protein] (PMID 11696579)
- [SOD2 protein results in decreased chemical synthesis of Superoxides] inhibits the reaction [Glucose results in increased O-linked glycosylation of NOS3 protein] (PMID 11696579)
- [UCP1 protein results in decreased chemical synthesis of Superoxides] inhibits the reaction [Glucose results in decreased activity of NOS3 protein] (PMID 11696579)
- [UCP1 protein results in decreased chemical synthesis of Superoxides] inhibits the reaction [Glucose results in decreased phosphorylation of NOS3 protein] (PMID 11696579)
- [UCP1 protein results in decreased chemical synthesis of Superoxides] inhibits the reaction [Glucose results in increased O-linked glycosylation of NOS3 protein] (PMID 11696579)
- UCP1 protein inhibits the reaction [Glucose results in increased activity of PARP1 protein] (PMID 14523042)
- [[Glucose results in increased chemical synthesis of Superoxides] which results in increased glycosylation of SP1 protein] which results in increased expression of SERPINE1 (PMID 11050244)
- Resveratrol inhibits the reaction [Glucose results in decreased expression of SIRT1 protein] (PMID 22284404)
- sirtinol inhibits the reaction [Glucose results in increased expression of SIRT1 protein] (PMID 22284404)
- SOD2 protein results in decreased susceptibility to Glucose (PMID 11696579)
- Carbonyl Cyanide m-Chlorophenyl Hydrazone inhibits the reaction [Glucose results in decreased phosphorylation of SP1 protein] (PMID 11050244)
- Carbonyl Cyanide m-Chlorophenyl Hydrazone inhibits the reaction [Glucose results in increased O-linked glycosylation of SP1 protein] (PMID 11050244)
- [Glucose results in increased chemical synthesis of Superoxides] which results in increased glycosylation of SP1 protein (PMID 11050244)
- manganese(III)-tetrakis(4-benzoic acid)porphyrin inhibits the reaction [Glucose results in decreased phosphorylation of SP1 protein] (PMID 11050244)
- manganese(III)-tetrakis(4-benzoic acid)porphyrin inhibits the reaction [Glucose results in increased O-linked glycosylation of SP1 protein] (PMID 11050244)
- Thenoyltrifluoroacetone inhibits the reaction [Glucose results in decreased phosphorylation of SP1 protein] (PMID 11050244)
- Thenoyltrifluoroacetone inhibits the reaction [Glucose results in increased O-linked glycosylation of SP1 protein] (PMID 11050244)
- [benphothiamine co-treated with Glucose] results in increased activity of TKT protein (PMID 12592403)
- UCP1 protein results in decreased susceptibility to Glucose (PMID 11696579)

Effects on cell and tissue processes:
- Glucose results in increased apoptotic process, in Aorta, Endothelial Cells, Cells, Cultured (PMID 29059224)
- NTN1 protein inhibits the reaction [Glucose results in increased apoptotic process], in Aorta, Endothelial Cells, Cells, Cultured (PMID 29059224)
- Glucose results in increased cellular response to DNA damage stimulus, in Aorta, Endothelial Cells (PMID 14523042)
- [[Folic Acid co-treated with Vitamin B 12] affects glucose metabolic process] which results in increased abundance of Glucose, in Plasma (PMID 17582128)
- Glucose results in decreased glyceraldehyde-3-phosphate dehydrogenase (NAD+) (phosphorylating) activity, in Aorta, Endothelial Cells, Cells, Cultured (PMID 12592403)
- Glucose results in decreased nitric oxide biosynthetic process, in Aorta, Endothelial Cells, Cells, Cultured (PMID 29059224)
- NTN1 protein inhibits the reaction [Glucose results in decreased nitric oxide biosynthetic process], in Aorta, Endothelial Cells, Cells, Cultured (PMID 29059224)
- 2-amino-6-boronohexanoic acid inhibits the reaction [Glucose results in increased positive regulation of p38MAPK cascade], in Retina, Endothelial Cells, Cells, Cultured (PMID 29673160)
- Glucose results in increased positive regulation of p38MAPK cascade, in Retina, Endothelial Cells, Cells, Cultured (PMID 29673160)
- benphothiamine inhibits the reaction [Glucose results in increased protein kinase C activity], in Aorta, Endothelial Cells, Cells, Cultured (PMID 12592403)
- Glucose results in increased protein kinase C activity, in Aorta, Endothelial Cells, Cells, Cultured (PMID 12592403)
- Glucose results in increased protein kinase C activity, in Aorta, Endothelial Cells, Intracellular Space, Membranes (PMID 14523042)
- INO 1001 inhibits the reaction [Glucose results in increased protein kinase C activity], in Aorta, Endothelial Cells, Intracellular Space, Membranes (PMID 14523042)
- N-(oxo-5,6-dihydrophenanthridin-2-yl)-N,N-dimethylacetamide hydrochloride inhibits the reaction [Glucose results in increased protein kinase C activity], in Aorta, Endothelial Cells, Intracellular Space, Membranes (PMID 14523042)
- TKT protein affects the reaction [Glucose results in increased protein kinase C activity], in Aorta, Endothelial Cells, Cells, Cultured (PMID 12592403)
- Glucose results in increased reactive oxygen species metabolic process, in Aorta, Endothelial Cells, Cell Line (PMID 22284404)
- Resveratrol inhibits the reaction [Glucose results in increased reactive oxygen species metabolic process], in Aorta, Endothelial Cells, Cell Line (PMID 22284404)
- 2-amino-6-boronohexanoic acid inhibits the reaction [Glucose results in increased stress-induced premature senescence], in Retina, Endothelial Cells, Cells, Cultured (PMID 29673160)
- Glucose results in increased stress-induced premature senescence, in Retina, Endothelial Cells, Cells, Cultured (PMID 29673160)
- Glucose results in increased superoxide anion generation, in Aorta, Endothelial Cells, Cells, Cultured (PMID 12592403, 29059224)
- NTN1 protein inhibits the reaction [Glucose results in increased superoxide anion generation], in Aorta, Endothelial Cells, Cells, Cultured (PMID 29059224)
- [benphothiamine co-treated with Glucose] results in increased transketolase activity, in Aorta, Epithelial Cells, Cells, Cultured (PMID 12592403)
- Glucose results in increased UDP-N-acetylglucosamine biosynthetic process, in Aorta, Endothelial Cells (PMID 14523042)
- N-(oxo-5,6-dihydrophenanthridin-2-yl)-N,N-dimethylacetamide hydrochloride inhibits the reaction [Glucose results in increased UDP-N-acetylglucosamine biosynthetic process], in Aorta, Endothelial Cells (PMID 14523042)
